dhdds (ZFIN:ZDB-GENE-040426-2236)
Organism: Danio rerio
Type: Gene Ontology causal activity model

Annotated activities:
- dhdds acts causally upstream of or within detection of light stimulus involved in visual perception [mutant phenotype: PMID 21295283]
- dhdds acts causally upstream of or within eye photoreceptor cell development [mutant phenotype: PMID 21295283]